phosphatidylserine decarboxylase
Rhea reaction RHEA:20828 (part 1 of 2)

Enzyme classification: EC 4.1.1.65, phosphatidylserine decarboxylase
Equation: a 1,2-diacyl-sn-glycero-3-phospho-L-serine + H(+) = a 1,2-diacyl-sn-glycero-3-phosphoethanolamine + CO2
Left side:
- a 1,2-diacyl-sn-glycero-3-phospho-L-serine [3-sn-phosphatidyl-L-serine(1−)]: CHEBI:57262; formula C8H11NO10PR2, charge -1; SMILES *C(=O)OC[C@H](COP(=O)([O-])OC[C@H]([NH3+])C(=O)[O-])OC(*)=O
- H(+) [hydron]: CHEBI:15378; formula H, charge 1; SMILES [H+]
Right side:
- a 1,2-diacyl-sn-glycero-3-phosphoethanolamine [1,2-diacyl-sn-glycero-3-phosphoethanolamine zwitterion]: CHEBI:64612; formula C7H12NO8PR2, charge 0; SMILES [1*]C(=O)OC[C@H](COP(=O)([O-])OCC[NH3+])OC([2*])=O
- CO2 [carbon dioxide]: CHEBI:16526; formula CO2, charge 0; SMILES O=C=O
Reaction SMILES (left to right): *C(=O)OC[C@H](COP(=O)([O-])OC[C@H]([NH3+])C(=O)[O-])OC(*)=O.[H+]>>[1*]C(=O)OC[C@H](COP(=O)([O-])OCC[NH3+])OC([2*])=O.O=C=O
Status: approved, chemically balanced.
Gene Ontology function: GO:0004609 phosphatidylserine decarboxylase activity
Cross-references: EcoCyc PHOSPHASERDECARB-RXN; MetaCyc PHOSPHASERDECARB-RXN; KEGG R02055

Enzymes curated in Swiss-Prot (477 proteins, 467 organisms):
- Bacillus subtilis (strain 168): psd, Phosphatidylserine decarboxylase proenzyme (P39822; experimental; PMID:9422599)
- Cricetulus griseus (Chinese hamster) (Cricetulus barabensis griseus): Pisd, Phosphatidylserine decarboxylase proenzyme, mitochondrial (P27465; physiological direction left-to-right; experimental; PMID:2007589)
- Escherichia coli (strain K12): psd, Phosphatidylserine decarboxylase proenzyme (P0A8K1; experimental; PMID:4598120)
- Homo sapiens (Human): PISD, Phosphatidylserine decarboxylase proenzyme, mitochondrial (Q9UG56; physiological direction left-to-right; experimental; PMID:30858161)
- Plasmodium falciparum: Phosphatidylserine decarboxylase proenzyme (Q9GPP8; experimental; PMID:14651609)
- Plasmodium knowlesi (strain H): PKH_072580, Phosphatidylserine decarboxylase proenzyme (B3L2V1; experimental; PMID:22057268, PMID:25724650)
- Rattus norvegicus (Rat): Pisd, Phosphatidylserine decarboxylase proenzyme, mitochondrial (D3ZAW2; experimental; PMID:2618245)
- Saccharomyces cerevisiae (strain ATCC 204508 / S288c) (Baker's yeast): PSD1, Phosphatidylserine decarboxylase proenzyme 1, mitochondrial (P39006; experimental; PMID:23124206, PMID:6427211, PMID:17976194, PMID:8407984); PSD2, Phosphatidylserine decarboxylase proenzyme 2 (P53037; experimental; PMID:7890739)
- Toxoplasma gondii (strain ATCC 50853 / GT1): PSD1pv, Phosphatidylserine decarboxylase 2 proenzyme (F6N7K6; experimental; PMID:22563079); PSD1mt, Phosphatidylserine decarboxylase proenzyme 1, mitochondrial (Q1PCQ8; experimental; PMID:24429285)
- Acidobacterium capsulatum (strain ATCC 51196 / DSM 11244 / BCRC 80197 / JCM 7670 / NBRC 15755 / NCIMB 13165 / 161): psd, Phosphatidylserine decarboxylase proenzyme (C1F3M6; by sequence model)
- Acidovorax ebreus (strain TPSY) (Diaphorobacter sp. (strain TPSY)): psd, Phosphatidylserine decarboxylase proenzyme (B9MAC0; by sequence model)
- Acinetobacter baumannii (strain AB0057): psd, Phosphatidylserine decarboxylase proenzyme (B7I242; by sequence model)
- Acinetobacter baumannii (strain AB307-0294): psd, Phosphatidylserine decarboxylase proenzyme (B7GUX2; by sequence model)
- Acinetobacter baumannii (strain ACICU): psd, Phosphatidylserine decarboxylase proenzyme (B2I1N9; by sequence model)
- Acinetobacter baumannii (strain ATCC 17978 / DSM 105126 / CIP 53.77 / LMG 1025 / NCDC KC755 / 5377): psd, Phosphatidylserine decarboxylase proenzyme (A3MA23; by sequence model)
- Acinetobacter baumannii (strain AYE): psd, Phosphatidylserine decarboxylase proenzyme (B0V9W1; by sequence model)
- Acinetobacter baumannii (strain SDF): psd, Phosphatidylserine decarboxylase proenzyme (B0VP52; by sequence model)
- Acinetobacter baylyi (strain ATCC 33305 / BD413 / ADP1): psd, Phosphatidylserine decarboxylase proenzyme (Q6F6W3; by sequence model)
- Actinobacillus pleuropneumoniae serotype 3 (strain JL03): psd, Phosphatidylserine decarboxylase proenzyme (B0BR01; by sequence model)
- Actinobacillus pleuropneumoniae serotype 5b (strain L20): psd, Phosphatidylserine decarboxylase proenzyme (A3N255; by sequence model)
- Actinobacillus pleuropneumoniae serotype 7 (strain AP76): psd, Phosphatidylserine decarboxylase proenzyme (B3H2F9; by sequence model)
- Afipia carboxidovorans (strain ATCC 49405 / DSM 1227 / KCTC 32145 / OM5) (Oligotropha carboxidovorans): psd, Phosphatidylserine decarboxylase proenzyme (B6JHT1; by sequence model)
- Agrobacterium fabrum (strain C58 / ATCC 33970) (Agrobacterium tumefaciens (strain C58)): psd, Phosphatidylserine decarboxylase proenzyme (Q8UGH4; by sequence model)
- Albidiferax ferrireducens (strain ATCC BAA-621 / DSM 15236 / T118) (Rhodoferax ferrireducens): psd, Phosphatidylserine decarboxylase proenzyme (Q221E5; by sequence model)
- Alcanivorax borkumensis (strain ATCC 700651 / DSM 11573 / NCIMB 13689 / SK2): psd, Phosphatidylserine decarboxylase proenzyme (Q0VMD7; by sequence model)
- Aliivibrio fischeri (strain ATCC 700601 / ES114) (Vibrio fischeri): psd, Phosphatidylserine decarboxylase proenzyme (Q5E2C0; by sequence model)
- Aliivibrio fischeri (strain MJ11) (Vibrio fischeri): psd, Phosphatidylserine decarboxylase proenzyme (B5FBS2; by sequence model)
- Aliivibrio salmonicida (strain LFI1238) (Vibrio salmonicida (strain LFI1238)): psd, Phosphatidylserine decarboxylase proenzyme (B6EMR5; by sequence model)
- Alkalilimnicola ehrlichii (strain ATCC BAA-1101 / DSM 17681 / MLHE-1): psd, Phosphatidylserine decarboxylase proenzyme (Q0AAC1; by sequence model)
- Alkaliphilus oremlandii (strain OhILAs) (Clostridium oremlandii (strain OhILAs)): psd, Phosphatidylserine decarboxylase proenzyme (A8MJ83; by sequence model)
- Alteromonas mediterranea (strain DSM 17117 / CIP 110805 / LMG 28347 / Deep ecotype): psd, Phosphatidylserine decarboxylase proenzyme (B4S0J5; by sequence model)
- Amoebophilus asiaticus (strain 5a2): psd, Phosphatidylserine decarboxylase proenzyme (B3ESH0; by sequence model)
- Anaeromyxobacter dehalogenans (strain ATCC BAA-258 / DSM 21875 / 2CP-1): psd, Phosphatidylserine decarboxylase proenzyme (B8JBF7; by sequence model)
- Anaeromyxobacter sp. (strain K): psd, Phosphatidylserine decarboxylase proenzyme (B4UEL4; by sequence model)
- Anaplasma marginale (strain St. Maries): psd, Phosphatidylserine decarboxylase proenzyme (Q5PB25; by sequence model)
- Anaplasma phagocytophilum (strain HZ): psd, Phosphatidylserine decarboxylase proenzyme (Q2GKG5; by sequence model)
- Anoxybacillus flavithermus (strain DSM 21510 / WK1): psd, Phosphatidylserine decarboxylase proenzyme (B7GKA2; by sequence model)
- Arabidopsis thaliana (Mouse-ear cress): PSD3, Phosphatidylserine decarboxylase proenzyme 3 (A4GNA8; by sequence model); PSD2, Phosphatidylserine decarboxylase proenzyme 2 (F4KAK5; by sequence model); PSD1, Phosphatidylserine decarboxylase proenzyme 1, mitochondrial (Q84V22; curator inference; PMID:12857846)
- Aromatoleum aromaticum (strain DSM 19018 / LMG 30748 / EbN1) (Azoarcus sp. (strain EbN1)): psd, Phosphatidylserine decarboxylase proenzyme (Q5NXP3; by sequence model)
- Azoarcus olearius: psd, Phosphatidylserine decarboxylase proenzyme (A1KBF9; by sequence model)
- Azobacteroides pseudotrichonymphae genomovar. CFP2: psd, Phosphatidylserine decarboxylase proenzyme (B6YRI1; by sequence model)
- Azorhizobium caulinodans (strain ATCC 43989 / DSM 5975 / JCM 20966 / LMG 6465 / NBRC 14845 / NCIMB 13405 / ORS 571): psd, Phosphatidylserine decarboxylase proenzyme (A8HXJ6; by sequence model)
- Azotobacter vinelandii: psd, Phosphatidylserine decarboxylase proenzyme (Q44558)
- Azotobacter vinelandii (strain DJ / ATCC BAA-1303): psd, Phosphatidylserine decarboxylase proenzyme (C1DLP2; by sequence model)
- Bacillus anthracis: psd, Phosphatidylserine decarboxylase proenzyme (Q81LP7; by sequence model)
- Bacillus anthracis (strain A0248): psd, Phosphatidylserine decarboxylase proenzyme (C3P929; by sequence model)
- Bacillus anthracis (strain CDC 684 / NRRL 3495): psd, Phosphatidylserine decarboxylase proenzyme (C3L5U2; by sequence model)
- Bacillus cereus (strain 03BB102): psd, Phosphatidylserine decarboxylase proenzyme (C1ESN2; by sequence model)
- Bacillus cereus (strain AH187): psd, Phosphatidylserine decarboxylase proenzyme (B7HPN7; by sequence model)
- Bacillus cereus (strain AH820): psd, Phosphatidylserine decarboxylase proenzyme (B7JNX0; by sequence model)
- Bacillus cereus (strain ATCC 10987 / NRS 248): psd, Phosphatidylserine decarboxylase proenzyme (Q730J7; by sequence model)
- Bacillus cereus (strain ATCC 14579 / DSM 31 / CCUG 7414 / JCM 2152 / NBRC 15305 / NCIMB 9373 / NCTC 2599 / NRRL B-3711): psd, Phosphatidylserine decarboxylase proenzyme (Q818C6; by sequence model)
- Bacillus cereus (strain B4264): psd, Phosphatidylserine decarboxylase proenzyme (B7HCW5; by sequence model)
- Bacillus cereus (strain G9842): psd, Phosphatidylserine decarboxylase proenzyme (B7IYJ1; by sequence model)
- Bacillus cereus (strain ZK / E33L): psd, Phosphatidylserine decarboxylase proenzyme (Q634K5; by sequence model)
- Bacillus cytotoxicus (strain DSM 22905 / CIP 110041 / 391-98 / NVH 391-98): psd, Phosphatidylserine decarboxylase proenzyme (A7GT32; by sequence model)
- Bacillus mycoides (strain KBAB4) (Bacillus weihenstephanensis): psd, Phosphatidylserine decarboxylase proenzyme (A9VHW5; by sequence model)
- Bacillus thuringiensis (strain Al Hakam): psd, Phosphatidylserine decarboxylase proenzyme (A0RIV4; by sequence model)
- Bacillus thuringiensis subsp. konkukian (strain 97-27): psd, Phosphatidylserine decarboxylase proenzyme (Q6HDI5; by sequence model)
- Bacteroides fragilis (strain ATCC 25285 / DSM 2151 / CCUG 4856 / JCM 11019 / LMG 10263 / NCTC 9343 / Onslow / VPI 2553 / EN-2): psd, Phosphatidylserine decarboxylase proenzyme (Q5LHJ3; by sequence model)
- Bacteroides fragilis (strain YCH46): psd, Phosphatidylserine decarboxylase proenzyme (Q64YG8; by sequence model)
- Bacteroides thetaiotaomicron (strain ATCC 29148 / DSM 2079 / JCM 5827 / CCUG 10774 / NCTC 10582 / VPI-5482 / E50): psd, Phosphatidylserine decarboxylase proenzyme (Q8A5K8; by sequence model)
- Bartonella bacilliformis (strain ATCC 35685 / KC583 / Herrer 020/F12,63): psd, Phosphatidylserine decarboxylase proenzyme (A1US45; by sequence model)
- Bartonella henselae (strain ATCC 49882 / DSM 28221 / CCUG 30454 / Houston 1) (Rochalimaea henselae): psd, Phosphatidylserine decarboxylase proenzyme (Q6G5G6; by sequence model)
- Bartonella quintana (strain Toulouse) (Rochalimaea quintana): psd, Phosphatidylserine decarboxylase proenzyme (Q6G070; by sequence model)
- Bartonella tribocorum (strain DSM 28219 / CCUG 45778 / CIP 105476 / IBS 506): psd, Phosphatidylserine decarboxylase proenzyme (A9IRR6; by sequence model)
- Baumannia cicadellinicola subsp. Homalodisca coagulata: psd, Phosphatidylserine decarboxylase proenzyme (Q1LSP9; by sequence model)
- Beijerinckia indica subsp. indica (strain ATCC 9039 / DSM 1715 / NCIMB 8712): psd, Phosphatidylserine decarboxylase proenzyme (B2IC55; by sequence model)
- Blochmanniella floridana: psd, Phosphatidylserine decarboxylase proenzyme (Q7VQP8; by sequence model)
- Blochmanniella pennsylvanica (strain BPEN): psd, Phosphatidylserine decarboxylase proenzyme (Q493W4; by sequence model)
- Bordetella avium (strain 197N): psd, Phosphatidylserine decarboxylase proenzyme (Q2L0K8; by sequence model)
- Bordetella bronchiseptica (strain ATCC BAA-588 / NCTC 13252 / RB50) (Alcaligenes bronchisepticus): psd, Phosphatidylserine decarboxylase proenzyme (Q7WIF7; by sequence model)
- Bordetella parapertussis (strain 12822 / ATCC BAA-587 / NCTC 13253): psd, Phosphatidylserine decarboxylase proenzyme (Q7W6I5; by sequence model)
- Bordetella pertussis (strain Tohama I / ATCC BAA-589 / NCTC 13251): psd, Phosphatidylserine decarboxylase proenzyme (Q7VYM4; by sequence model)
- Bordetella petrii (strain ATCC BAA-461 / DSM 12804 / CCUG 43448 / CIP 107267 / Se-1111R): psd, Phosphatidylserine decarboxylase proenzyme (A9IM91; by sequence model)
- Bos taurus (Bovine): PISD, Phosphatidylserine decarboxylase proenzyme, mitochondrial (Q58DH2; physiological direction left-to-right; by sequence model)
- Bradyrhizobium diazoefficiens (strain JCM 10833 / BCRC 13528 / IAM 13628 / NBRC 14792 / USDA 110): psd, Phosphatidylserine decarboxylase proenzyme (Q89NP2; by sequence model)
- Bradyrhizobium sp. (strain BTAi1 / ATCC BAA-1182): psd, Phosphatidylserine decarboxylase proenzyme (A5EHF4; by sequence model)
- Bradyrhizobium sp. (strain ORS 278): psd, Phosphatidylserine decarboxylase proenzyme (A4YWZ6; by sequence model)
- Brevibacillus brevis (strain 47 / JCM 6285 / NBRC 100599): psd, Phosphatidylserine decarboxylase proenzyme (C0Z4E2; by sequence model)
- Brucella abortus (strain 2308): psd, Phosphatidylserine decarboxylase proenzyme (Q2YMI0; by sequence model)
- Brucella abortus (strain S19): psd, Phosphatidylserine decarboxylase proenzyme (B2S9U3; by sequence model)
- Brucella abortus biovar 1 (strain 9-941): psd, Phosphatidylserine decarboxylase proenzyme (Q57ES4; by sequence model)
- Brucella anthropi (strain ATCC 49188 / DSM 6882 / CCUG 24695 / JCM 21032 / LMG 3331 / NBRC 15819 / NCTC 12168 / Alc 37) (Ochrobactrum anthropi): psd, Phosphatidylserine decarboxylase proenzyme (A6WWD3; by sequence model)
- Brucella canis (strain ATCC 23365 / NCTC 10854 / RM-666): psd, Phosphatidylserine decarboxylase proenzyme (A9M8W7; by sequence model)
- Brucella melitensis biotype 1 (strain ATCC 23456 / CCUG 17765 / NCTC 10094 / 16M): psd, Phosphatidylserine decarboxylase proenzyme (Q8YFM9; by sequence model)
- Brucella melitensis biotype 2 (strain ATCC 23457): psd, Phosphatidylserine decarboxylase proenzyme (C0RHF0; by sequence model)
- Brucella ovis (strain ATCC 25840 / 63/290 / NCTC 10512): psd, Phosphatidylserine decarboxylase proenzyme (A5VP16; by sequence model)
- Brucella suis (strain ATCC 23445 / NCTC 10510): psd, Phosphatidylserine decarboxylase proenzyme (B0CKC7; by sequence model)
- Brucella suis biovar 1 (strain 1330): psd, Phosphatidylserine decarboxylase proenzyme (Q8G285; by sequence model)
- Burkholderia ambifaria (strain ATCC BAA-244 / DSM 16087 / CCUG 44356 / LMG 19182 / AMMD) (Burkholderia cepacia (strain AMMD)): psd, Phosphatidylserine decarboxylase proenzyme (Q0BDB7; by sequence model)
- Burkholderia ambifaria (strain MC40-6): psd, Phosphatidylserine decarboxylase proenzyme (B1YTR9; by sequence model)
- Burkholderia cenocepacia (strain ATCC BAA-245 / DSM 16553 / LMG 16656 / NCTC 13227 / J2315 / CF5610) (Burkholderia cepacia (strain J2315)): psd, Phosphatidylserine decarboxylase proenzyme (B4E5N4; by sequence model)
- Burkholderia cenocepacia (strain HI2424): psd, Phosphatidylserine decarboxylase proenzyme (A0K936; by sequence model)
- Burkholderia lata (strain ATCC 17760 / DSM 23089 / LMG 22485 / NCIMB 9086 / R18194 / 383): psd, Phosphatidylserine decarboxylase proenzyme (Q39ED3; by sequence model)
- Burkholderia mallei (strain ATCC 23344): psd, Phosphatidylserine decarboxylase proenzyme (Q62IM1; by sequence model)
- Burkholderia mallei (strain NCTC 10247): psd, Phosphatidylserine decarboxylase proenzyme (A3MI88; by sequence model)
- Burkholderia mallei (strain SAVP1): psd, Phosphatidylserine decarboxylase proenzyme (A1V2K3; by sequence model)
- Burkholderia multivorans (strain ATCC 17616 / 249): psd, Phosphatidylserine decarboxylase proenzyme (A9AJN2; by sequence model)
- Burkholderia orbicola (strain AU 1054): psd, Phosphatidylserine decarboxylase proenzyme (Q1BV00; by sequence model)
- Burkholderia orbicola (strain MC0-3): psd, Phosphatidylserine decarboxylase proenzyme (B1JVQ3; by sequence model)
- Burkholderia pseudomallei (strain 1106a): psd, Phosphatidylserine decarboxylase proenzyme (A3NT92; by sequence model)
- Burkholderia pseudomallei (strain 1710b): psd, Phosphatidylserine decarboxylase proenzyme (Q3JUC1; by sequence model)
- Burkholderia pseudomallei (strain 668): psd, Phosphatidylserine decarboxylase proenzyme (A3N7K5; by sequence model)
- Burkholderia pseudomallei (strain K96243): psd, Phosphatidylserine decarboxylase proenzyme (Q63VP5; by sequence model)
- Burkholderia thailandensis (strain ATCC 700388 / DSM 13276 / CCUG 48851 / CIP 106301 / E264): psd, Phosphatidylserine decarboxylase proenzyme (Q2SZP7; by sequence model)
- Burkholderia vietnamiensis (strain G4 / LMG 22486) (Burkholderia cepacia (strain R1808)): psd, Phosphatidylserine decarboxylase proenzyme (A4JGE2; by sequence model)
- Caenorhabditis elegans: psd-1, Phosphatidylserine decarboxylase proenzyme, mitochondrial (Q10949; by sequence model)
- Campylobacter jejuni subsp. jejuni serotype O:2 (strain ATCC 700819 / NCTC 11168): psd, Phosphatidylserine decarboxylase proenzyme (Q9PP76; by sequence model)
- Candida albicans (strain SC5314 / ATCC MYA-2876) (Yeast): PSD1, Phosphatidylserine decarboxylase proenzyme 1, mitochondrial (Q5ABC5; by sequence model); PSD2, Phosphatidylserine decarboxylase proenzyme 2 (Q5AK66; by sequence model)
- Carboxydothermus hydrogenoformans (strain ATCC BAA-161 / DSM 6008 / Z-2901): psd, Phosphatidylserine decarboxylase proenzyme (Q3ADL6; by sequence model)
- Cereibacter sphaeroides (strain ATCC 17023 / DSM 158 / JCM 6121 / CCUG 31486 / LMG 2827 / NBRC 12203 / NCIMB 8253 / ATH 2.4.1.) (Rhodobacter sphaeroides): psd, Phosphatidylserine decarboxylase proenzyme (Q3IZY9; by sequence model)
- Cereibacter sphaeroides (strain ATCC 17025 / ATH 2.4.3) (Rhodobacter sphaeroides): psd, Phosphatidylserine decarboxylase proenzyme (A4WVB2; by sequence model)
- Cereibacter sphaeroides (strain ATCC 17029 / ATH 2.4.9) (Rhodobacter sphaeroides): psd, Phosphatidylserine decarboxylase proenzyme (A3PMB0; by sequence model)
- Cereibacter sphaeroides (strain KD131 / KCTC 12085) (Rhodobacter sphaeroides): psd, Phosphatidylserine decarboxylase proenzyme (B9KLR2; by sequence model)
- Chelativorans sp. (strain BNC1): psd, Phosphatidylserine decarboxylase proenzyme (Q11JQ0; by sequence model)
- Chlamydia abortus (strain DSM 27085 / S26/3) (Chlamydophila abortus): psd, Phosphatidylserine decarboxylase proenzyme (Q5L4W1; by sequence model)
- Chlamydia caviae (strain ATCC VR-813 / DSM 19441 / 03DC25 / GPIC) (Chlamydophila caviae): psd, Phosphatidylserine decarboxylase proenzyme (Q821L3; by sequence model)
- Chlamydia felis (strain Fe/C-56) (Chlamydophila felis): psd, Phosphatidylserine decarboxylase proenzyme (Q256C9; by sequence model)
- Chlamydia muridarum (strain MoPn / Nigg): psd, Phosphatidylserine decarboxylase proenzyme (Q9PLM7; by sequence model)
- Chlamydia pneumoniae (Chlamydophila pneumoniae): psd, Phosphatidylserine decarboxylase proenzyme (Q9Z767; by sequence model)
- Chlamydia trachomatis serovar A (strain ATCC VR-571B / DSM 19440 / HAR-13): psd, Phosphatidylserine decarboxylase proenzyme (Q3KKZ5; by sequence model)
- Chlamydia trachomatis serovar D (strain ATCC VR-885 / DSM 19411 / UW-3/Cx): psd, Phosphatidylserine decarboxylase proenzyme (P0CD79; by sequence model)
- Chlamydia trachomatis serovar L2 (strain ATCC VR-902B / DSM 19102 / 434/Bu): psd, Phosphatidylserine decarboxylase proenzyme (B0B8S5; by sequence model)
- Chlamydia trachomatis serovar L2b (strain UCH-1/proctitis): psd, Phosphatidylserine decarboxylase proenzyme (B0BAF4; by sequence model)
- Chlorobaculum parvum (strain DSM 263 / NCIMB 8327) (Chlorobium vibrioforme subsp. thiosulfatophilum): psd, Phosphatidylserine decarboxylase proenzyme (B3QM38; by sequence model)
- Chlorobaculum tepidum (strain ATCC 49652 / DSM 12025 / NBRC 103806 / TLS) (Chlorobium tepidum): psd, Phosphatidylserine decarboxylase proenzyme (Q93SU4; by sequence model)
- Chlorobium chlorochromatii (strain CaD3): psd, Phosphatidylserine decarboxylase proenzyme (Q3APS7; by sequence model)
- Chlorobium limicola (strain DSM 245 / NBRC 103803 / 6330): psd, Phosphatidylserine decarboxylase proenzyme (B3EH32; by sequence model)
- Chlorobium luteolum (strain DSM 273 / BCRC 81028 / 2530) (Pelodictyon luteolum): psd, Phosphatidylserine decarboxylase proenzyme (Q3B2G7; by sequence model)
- Chlorobium phaeobacteroides (strain BS1): psd, Phosphatidylserine decarboxylase proenzyme (B3EMS8; by sequence model)
- Chlorobium phaeobacteroides (strain DSM 266 / SMG 266 / 2430): psd, Phosphatidylserine decarboxylase proenzyme (A1BE07; by sequence model)
- Chlorobium phaeovibrioides (strain DSM 265 / 1930) (Prosthecochloris vibrioformis (strain DSM 265)): psd, Phosphatidylserine decarboxylase proenzyme (A4SG02; by sequence model)
- Chloroherpeton thalassium (strain ATCC 35110 / GB-78): psd, Phosphatidylserine decarboxylase proenzyme (B3QU02; by sequence model)
- Chromobacterium violaceum (strain ATCC 12472 / DSM 30191 / JCM 1249 / CCUG 213 / NBRC 12614 / NCIMB 9131 / NCTC 9757 / MK): psd, Phosphatidylserine decarboxylase proenzyme (Q7P0H6; by sequence model)
- Chromohalobacter israelensis (strain ATCC BAA-138 / DSM 3043 / CIP 106854 / NCIMB 13768 / 1H11) (Chromohalobacter salexigens): psd, Phosphatidylserine decarboxylase proenzyme (Q1QUI2; by sequence model)
- Citrifermentans bemidjiense (strain ATCC BAA-1014 / DSM 16622 / JCM 12645 / Bem) (Geobacter bemidjiensis): psd, Phosphatidylserine decarboxylase proenzyme (B5EHU9; by sequence model)
- Citrobacter koseri (strain ATCC BAA-895 / CDC 4225-83 / SGSC4696): psd, Phosphatidylserine decarboxylase proenzyme (A8AMN8; by sequence model)
- Clostridium acetobutylicum (strain ATCC 824 / DSM 792 / JCM 1419 / IAM 19013 / LMG 5710 / NBRC 13948 / NRRL B-527 / VKM B-1787 / 2291 / W): psd2, Phosphatidylserine decarboxylase proenzyme 2 (Q97KW7; by sequence model); psd1, Phosphatidylserine decarboxylase proenzyme 1 (Q97N08; by sequence model)
- Clostridium beijerinckii (strain ATCC 51743 / NCIMB 8052) (Clostridium acetobutylicum): psd, Phosphatidylserine decarboxylase proenzyme (A6LPC8; by sequence model)
- Clostridium botulinum (strain 657 / Type Ba4): psd, Phosphatidylserine decarboxylase proenzyme (C3KXS2; by sequence model)
- Clostridium botulinum (strain ATCC 19397 / Type A): psd, Phosphatidylserine decarboxylase proenzyme (A7FQ59; by sequence model)
- Clostridium botulinum (strain Alaska E43 / Type E3): psd, Phosphatidylserine decarboxylase proenzyme (B2UX63; by sequence model)
- Clostridium botulinum (strain Eklund 17B / Type B): psd, Phosphatidylserine decarboxylase proenzyme (B2THF2; by sequence model)
- Clostridium botulinum (strain Hall / ATCC 3502 / NCTC 13319 / Type A): psd, Phosphatidylserine decarboxylase proenzyme (A5HXS0; by sequence model)
- Clostridium botulinum (strain Kyoto / Type A2): psd, Phosphatidylserine decarboxylase proenzyme (C1FPI8; by sequence model)
- Clostridium botulinum (strain Langeland / NCTC 10281 / Type F): psd, Phosphatidylserine decarboxylase proenzyme (A7G9C7; by sequence model)
- Clostridium botulinum (strain Loch Maree / Type A3): psd, Phosphatidylserine decarboxylase proenzyme (B1L1M1; by sequence model)
- Clostridium kluyveri (strain ATCC 8527 / DSM 555 / NBRC 12016 / NCIMB 10680 / K1): psd, Phosphatidylserine decarboxylase proenzyme (A5N497; by sequence model)
- Clostridium kluyveri (strain NBRC 12016): psd, Phosphatidylserine decarboxylase proenzyme (B9DXW5; by sequence model)
- Clostridium novyi (strain NT): psd, Phosphatidylserine decarboxylase proenzyme (A0Q3R9; by sequence model)
- Clostridium pasteurianum: psd, Phosphatidylserine decarboxylase proenzyme (Q46192; by similarity)
- Clostridium perfringens (strain 13 / Type A): psd, Phosphatidylserine decarboxylase proenzyme (Q8XPD5; by sequence model)
- Clostridium perfringens (strain ATCC 13124 / DSM 756 / JCM 1290 / NCIMB 6125 / NCTC 8237 / Type A): psd, Phosphatidylserine decarboxylase proenzyme (Q0TV39; by sequence model)
- Clostridium perfringens (strain SM101 / Type A): psd, Phosphatidylserine decarboxylase proenzyme (Q0SWT6; by sequence model)
- Clostridium tetani (strain Massachusetts / E88): psd, Phosphatidylserine decarboxylase proenzyme (Q899T7; by sequence model)
- Colwellia psychrerythraea (strain 34H / ATCC BAA-681) (Vibrio psychroerythus): psd, Phosphatidylserine decarboxylase proenzyme (Q47VZ2; by sequence model)
- Coxiella burnetii (strain CbuG_Q212) (Coxiella burnetii (strain Q212)): psd, Phosphatidylserine decarboxylase proenzyme (B6J316; by sequence model)
- Coxiella burnetii (strain CbuK_Q154) (Coxiella burnetii (strain Q154)): psd, Phosphatidylserine decarboxylase proenzyme (B6J9C5; by sequence model)
- Coxiella burnetii (strain Dugway 5J108-111): psd, Phosphatidylserine decarboxylase proenzyme (A9KEZ8; by sequence model)
- Coxiella burnetii (strain RSA 331 / Henzerling II): psd, Phosphatidylserine decarboxylase proenzyme (A9NAS0; by sequence model)
- Coxiella burnetii (strain RSA 493 / Nine Mile phase I): psd, Phosphatidylserine decarboxylase proenzyme (Q83AQ4; by sequence model)
- Cronobacter sakazakii (strain ATCC BAA-894) (Enterobacter sakazakii): psd, Phosphatidylserine decarboxylase proenzyme (A7MMA5; by sequence model)
- Cupriavidus metallidurans (strain ATCC 43123 / DSM 2839 / NBRC 102507 / CH34) (Ralstonia metallidurans): psd, Phosphatidylserine decarboxylase proenzyme (Q1LPX5; by sequence model)
- Cupriavidus necator (strain ATCC 17699 / DSM 428 / KCTC 22496 / NCIMB 10442 / H16 / Stanier 337) (Ralstonia eutropha): psd, Phosphatidylserine decarboxylase proenzyme (Q0KCU1; by sequence model)
- Cupriavidus pinatubonensis (strain JMP 134 / LMG 1197) (Cupriavidus necator (strain JMP 134)): psd, Phosphatidylserine decarboxylase proenzyme (Q473V4; by sequence model)
- Cupriavidus taiwanensis (strain DSM 17343 / BCRC 17206 / CCUG 44338 / CIP 107171 / LMG 19424 / R1) (Ralstonia taiwanensis (strain LMG 19424)): psd, Phosphatidylserine decarboxylase proenzyme (B3R3V5; by sequence model)
- Cytophaga hutchinsonii (strain ATCC 33406 / DSM 1761 / CIP 103989 / NBRC 15051 / NCIMB 9469 / D465): psd, Phosphatidylserine decarboxylase proenzyme (Q11Y69; by sequence model)
- Dechloromonas aromatica (strain RCB): psd, Phosphatidylserine decarboxylase proenzyme (Q47C25; by sequence model)
- Delftia acidovorans (strain DSM 14801 / SPH-1): psd, Phosphatidylserine decarboxylase proenzyme (A9C3H8; by sequence model)
- Desulfitobacterium hafniense (strain DSM 10664 / DCB-2): psd, Phosphatidylserine decarboxylase proenzyme (B8FQ96; by sequence model)
- Desulfitobacterium hafniense (strain Y51): psd, Phosphatidylserine decarboxylase proenzyme (Q24UV7; by sequence model)
- Desulfotalea psychrophila (strain LSv54 / DSM 12343): psd, Phosphatidylserine decarboxylase proenzyme (Q6AJI0; by sequence model)
- Desulfovibrio desulfuricans (strain ATCC 27774 / DSM 6949 / MB): psd, Phosphatidylserine decarboxylase proenzyme (B8J4F6; by sequence model)
- Dickeya dadantii (strain 3937) (Erwinia chrysanthemi (strain 3937)): psd, Phosphatidylserine decarboxylase proenzyme (Q9EV04; by sequence model)
- Dinoroseobacter shibae (strain DSM 16493 / NCIMB 14021 / DFL 12): psd, Phosphatidylserine decarboxylase proenzyme (A8LIK6; by sequence model)
- Ectopseudomonas mendocina (strain ymp) (Pseudomonas mendocina): psd, Phosphatidylserine decarboxylase proenzyme (A4XPX3; by sequence model)
- Ehrlichia canis (strain Jake): psd, Phosphatidylserine decarboxylase proenzyme (Q3YSG2; by sequence model)
- Ehrlichia chaffeensis (strain ATCC CRL-10679 / Arkansas): psd, Phosphatidylserine decarboxylase proenzyme (Q2GG56; by sequence model)
- Ehrlichia ruminantium (strain Gardel): psd, Phosphatidylserine decarboxylase proenzyme (Q5FHJ9; by sequence model)
- Ehrlichia ruminantium (strain Welgevonden): psd, Phosphatidylserine decarboxylase proenzyme (Q5HBL4; by sequence model)
- Ehrlichia sennetsu (strain ATCC VR-367 / Miyayama) (Neorickettsia sennetsu): psd, Phosphatidylserine decarboxylase proenzyme (Q2GEF4; by sequence model)
- Erwinia tasmaniensis (strain DSM 17950 / CFBP 7177 / CIP 109463 / NCPPB 4357 / Et1/99): psd, Phosphatidylserine decarboxylase proenzyme (B2VCV2; by sequence model)
- Erythrobacter litoralis (strain HTCC2594): psd, Phosphatidylserine decarboxylase proenzyme (Q2NBU9; by sequence model)
- Escherichia coli (strain 55989 / EAEC): psd, Phosphatidylserine decarboxylase proenzyme (B7LC21; by sequence model)
- Escherichia coli (strain ATCC 8739 / DSM 1576 / NBRC 3972 / NCIMB 8545 / WDCM 00012 / Crooks): psd, Phosphatidylserine decarboxylase proenzyme (B1IT43; by sequence model)
- Escherichia coli (strain K12 / DH10B): psd, Phosphatidylserine decarboxylase proenzyme (B1XDR4; by sequence model)
- Escherichia coli (strain K12 / MC4100 / BW2952): psd, Phosphatidylserine decarboxylase proenzyme (C5A1F4; by sequence model)
- Escherichia coli (strain SE11): psd, Phosphatidylserine decarboxylase proenzyme (B6I267; by sequence model)
- Escherichia coli (strain SMS-3-5 / SECEC): psd, Phosphatidylserine decarboxylase proenzyme (B1LQI3; by sequence model)
- Escherichia coli (strain UTI89 / UPEC): psd, Phosphatidylserine decarboxylase proenzyme (Q1R397; by sequence model)
- Escherichia coli O127:H6 (strain E2348/69 / EPEC): psd, Phosphatidylserine decarboxylase proenzyme (B7UPY0; by sequence model)
- Escherichia coli O139:H28 (strain E24377A / ETEC): psd, Phosphatidylserine decarboxylase proenzyme (A7ZV31; by sequence model)
- Escherichia coli O157:H7: psd, Phosphatidylserine decarboxylase proenzyme (P0A8K3; by sequence model)
- Escherichia coli O157:H7 (strain EC4115 / EHEC): psd, Phosphatidylserine decarboxylase proenzyme (B5Z2G9; by sequence model)
- Escherichia coli O17:K52:H18 (strain UMN026 / ExPEC): psd, Phosphatidylserine decarboxylase proenzyme (B7NG97; by sequence model)
- Escherichia coli O45:K1 (strain S88 / ExPEC): psd, Phosphatidylserine decarboxylase proenzyme (B7MKW7; by sequence model)
- Escherichia coli O6:H1 (strain CFT073 / ATCC 700928 / UPEC): psd, Phosphatidylserine decarboxylase proenzyme (P0A8K2; by sequence model)
- Escherichia coli O6:K15:H31 (strain 536 / UPEC): psd, Phosphatidylserine decarboxylase proenzyme (Q0T9N1; by sequence model)
- Escherichia coli O7:K1 (strain IAI39 / ExPEC): psd, Phosphatidylserine decarboxylase proenzyme (B7NTL9; by sequence model)
- Escherichia coli O8 (strain IAI1): psd, Phosphatidylserine decarboxylase proenzyme (B7M8S3; by sequence model)
- Escherichia coli O81 (strain ED1a): psd, Phosphatidylserine decarboxylase proenzyme (B7MSX5; by sequence model)
- Escherichia coli O9:H4 (strain HS): psd, Phosphatidylserine decarboxylase proenzyme (A8A7Q7; by sequence model)
- Escherichia fergusonii (strain ATCC 35469 / DSM 13698 / CCUG 18766 / IAM 14443 / JCM 21226 / LMG 7866 / NBRC 102419 / NCTC 12128 / CDC 0568-73): psd, Phosphatidylserine decarboxylase proenzyme (B7LLU4; by sequence model)
- Francisella philomiragia subsp. philomiragia (strain ATCC 25017 / CCUG 19701 / FSC 153 / O#319-036): psd, Phosphatidylserine decarboxylase proenzyme (B0TZM7; by sequence model)
- Francisella tularensis subsp. holarctica (strain FTNF002-00 / FTA): psd, Phosphatidylserine decarboxylase proenzyme (A7NAF0; by sequence model)
- Francisella tularensis subsp. holarctica (strain LVS): psd, Phosphatidylserine decarboxylase proenzyme (Q2A4Y0; by sequence model)
- Francisella tularensis subsp. holarctica (strain OSU18): psd, Phosphatidylserine decarboxylase proenzyme (Q0BN99; by sequence model)
- Francisella tularensis subsp. mediasiatica (strain FSC147): psd, Phosphatidylserine decarboxylase proenzyme (B2SFB2; by sequence model)
- Francisella tularensis subsp. novicida (strain ATCC 15482 / CCUG 33449 / U112): psd, Phosphatidylserine decarboxylase proenzyme (A0Q562; by sequence model)
- Francisella tularensis subsp. tularensis (strain FSC 198): psd, Phosphatidylserine decarboxylase proenzyme (Q14J65; by sequence model)
- Francisella tularensis subsp. tularensis (strain SCHU S4 / Schu 4): psd, Phosphatidylserine decarboxylase proenzyme (Q5NHR3; by sequence model)
- Francisella tularensis subsp. tularensis (strain WY96-3418): psd, Phosphatidylserine decarboxylase proenzyme (A4IZN0; by sequence model)
- Fusobacterium nucleatum subsp. nucleatum (strain ATCC 25586 / DSM 15643 / BCRC 10681 / CIP 101130 / JCM 8532 / KCTC 2640 / LMG 13131 / VPI 4355): psd, Phosphatidylserine decarboxylase proenzyme (Q8RGF2; by sequence model)
- Geobacillus kaustophilus (strain HTA426): psd, Phosphatidylserine decarboxylase proenzyme (Q5KWX3; by sequence model)
- Geobacillus sp. (strain WCH70): psd, Phosphatidylserine decarboxylase proenzyme (C5D4W6; by sequence model)
- Geobacter metallireducens (strain ATCC 53774 / DSM 7210 / GS-15): psd, Phosphatidylserine decarboxylase proenzyme (Q39W75; by sequence model)
- Geobacter sp. (strain M21): psd, Phosphatidylserine decarboxylase proenzyme (C6E524; by sequence model)
- Geobacter sulfurreducens (strain ATCC 51573 / DSM 12127 / PCA): psd, Phosphatidylserine decarboxylase proenzyme (Q74BX0; by sequence model)
- Geotalea daltonii (strain DSM 22248 / JCM 15807 / FRC-32) (Geobacter daltonii): psd, Phosphatidylserine decarboxylase proenzyme (B9M5B0; by sequence model)
- Geotalea uraniireducens (strain Rf4) (Geobacter uraniireducens): psd, Phosphatidylserine decarboxylase proenzyme (A5G7V2; by sequence model)
- Gillisella ampelina (strain ATCC BAA-846 / DSM 112012 / S4) (Agrobacterium vitis): psd, Phosphatidylserine decarboxylase proenzyme (B9JUQ5; by sequence model)
- Glaesserella parasuis serovar 5 (strain SH0165) (Haemophilus parasuis): psd, Phosphatidylserine decarboxylase proenzyme (B8F658; by sequence model)
- Gluconacetobacter diazotrophicus (strain ATCC 49037 / DSM 5601 / CCUG 37298 / CIP 103539 / LMG 7603 / PAl5): psd, Phosphatidylserine decarboxylase proenzyme (A9H1G5; by sequence model)
- Gluconobacter oxydans (strain 621H) (Gluconobacter suboxydans): psd, Phosphatidylserine decarboxylase proenzyme (Q5FU81; by sequence model)
- Granulibacter bethesdensis (strain ATCC BAA-1260 / CGDNIH1): psd, Phosphatidylserine decarboxylase proenzyme (Q0BVB3; by sequence model)
- Haemophilus ducreyi (strain 35000HP / ATCC 700724): psd, Phosphatidylserine decarboxylase proenzyme (Q7VNA7; by sequence model)
- Haemophilus influenzae (strain 86-028NP): psd, Phosphatidylserine decarboxylase proenzyme (Q4QP27; by sequence model)
- Haemophilus influenzae (strain ATCC 51907 / DSM 11121 / KW20 / Rd): psd, Phosphatidylserine decarboxylase proenzyme (P43789; by sequence model)
